Glycogen biosynthesis in Streptococcus agalactiae serotype III (strain NEM316)

Class: Glycan biosynthesis

Member: Glycogen synthase, gene glgA (gbs0874), UniProt Q8E5V5, EC 2.4.1.21
  [(1->4)-alpha-D-glucosyl](n) + ADP-alpha-D-glucose = [(1->4)-alpha-D-glucosyl](n+1) + ADP + H(+) [RHEA:18189]
  Evidence for the pathway: by sequence model
Member: 1,4-alpha-glucan branching enzyme GlgB, gene glgB (gbs0871), UniProt Q8E5V8, EC 2.4.1.18
  Transfers a segment of a (1->4)-alpha-D-glucan chain to a primary hydroxy group in a similar glucan chain.
  Evidence for the pathway: by sequence model
Member: Glucose-1-phosphate adenylyltransferase, gene glgC (gbs0872), UniProt Q8E5V7, EC 2.7.7.27
  alpha-D-glucose 1-phosphate + ATP + H(+) = ADP-alpha-D-glucose + diphosphate [RHEA:12120]
  Evidence for the pathway: by sequence model
